Pathway figure: Therapeutic benefits of Selective D2R-Beta-arrestin2 ligands in prefrontal cortex and basal ganglia in schizophrenia
Paper: Potential Utility of Biased GPCR Signaling for Treatment of Psychiatric Disorders. Hidetoshi Komatsu, et al. Int J Mol Sci. 2019 Jul;20(13):3207. PMC6651563, F4
Text mining of the figure suggests these Homo sapiens genes: DRD2, GRIN1, GRIN2A, GRIN2B, GRIN2C, GRIN2D, GRIN3A, GRIN3B, IGKV2D-29, ARRB2, GRK2, GNAO1, GNAI1, GNAI2, GNAI3, GNAT1, GNAT2, GNAT3, GNAZ, TLE5, FUT3, AKT1, AKT2, AKT3, GSK3B

Caption: Potential therapeutic benefits of Selective D2R-β-arrestin2 ligands in prefrontal cortex and basal ganglia in schizophrenia. β-arrestin2 (βarr2)-biased ligands, such as UNC9994, can act as a D2R-βarr2 agonist in the hypodopaminergic prefrontal cortex but a D2R-βarr2 antagonist on hyperdopaminergic tone of striatopallidal MSNs. (A) In the hypodopaminergic state in the prefrontal cortex (PFC), D2R-βarr2 ligands can act as an agonist, which evokes action potential firing of cortical GABAergic fast-spiking interneurons (FSIs) and promotes neurite outgrowth through the AKT/GSK3β pathway. In parallel, the reduced Gi activity induces the rise of intracellular cAMP levels, resulting in the transcriptional changes of neuronal plasticity-related genes including egr-1, and Bdnf. This cAMP increase also potentiates NMDA receptor activity through cAMP/PKA, eventually leading to transcriptional changes. These events would participate in long-lasting effects on the neuronal circuit to ameliorate cognitive impairment in the disorder. (B) In the hyperdopaminergic state of striatopallidal MSNs, D2R-βarr2 ligands can act as antagonists, promoting heterodimerization of A2a receptor (A2A) with D2R and leading to the activation of AKT, which in turn inhibits GSK3β activation. Meanwhile, D2R-βarr2 ligands have no effect on the Gi/o pathway. These events would ameliorate positive symptoms of schizophrenia with less adverse events (AEs) such as extrapyramidal symptoms (EPS).
